Trim27
Organism: Mus musculus
Protein name: Zinc finger protein RFP

Ligands in cell-cell communication lists:
- Bmp7 (Bone morphogenetic protein 7): listed by NicheNet v1; predicted